TRPA1 activation, TRPA1 Receptor leads to Opening of calcium channel, Calcium influx
Key event relationship 1271, AOP-Wiki
Upstream event: TRPA1 activation, TRPA1 Receptor
Downstream event: Opening of calcium channel, Calcium influx

Part of:
- Volatile Organic Chemicals Activate TRPA1 Receptor to Induce Sensory Pulmonary Irritation (AOP 196)

Description:
Electrophiles (e.g. isocyanates, aldehydes) react covalently with ankyrin domains while select non-reactive irritants activate through an uncharacterized alternative mechanism. Both cause localized calcium transients and deplorarization of neuronal membrane which may lead to action potentials.

Biological plausibility:
The basic function of TRPA1 is known and is concordant with existing biological knowledge.

Empirical evidence:
Extensive evidence from in vitro patch clamp and in vivo toxicity studies show that TRPA1 is molecularly sensitive to electrophiles, noxious cold, and other irritants (Jordt et al, 2004, Hinman et al, 2006, Macpherson et al, 2007, Richards et al, 2010).

Uncertainties and inconsistencies:
Some modes of TRPA1 activation are unclear.

Quantitative understanding:
Threshold concentrations (EC50 values) for channel activation and action potential generation are known in the case of many TRPA1 agonists. TRPV1 sensitivity may also be regulated by various other signaling events.